Organism: Homo sapiens
EC: 3.1.6.-
Location: Membrane; Multi-pass membrane protein (Potential)
General function: Involved in catalytic activity
Domains: Sulfatase (PF00884)

Associated metabolites
Calcium

Gene Ontology
Function: catalytic activity; hydrolase activity; sulfuric ester hydrolase activity; hydrolase activity, acting on ester bonds
Process: metabolic process

References
PMID 16174644

Protein: Arylsulfatase H (gene ARSH, UniProt Q5FYA8, HMDBP02517); also called ASH